Pathway: pyridoxal 5'-phosphate biosynthesis
Organism: Methanobrevibacter smithii (strain ATCC 35061 / DSM 861 / OCM 144 / PS)

Class: Cofactor biosynthesis

Member: Pyridoxal 5'-phosphate synthase subunit PdxT, gene pdxT (Msm_0371), UniProt A5UK48, EC 4.3.3.6, 3.5.1.2
  aldehydo-D-ribose 5-phosphate + D-glyceraldehyde 3-phosphate + L-glutamine = pyridoxal 5'-phosphate + L-glutamate + phosphate + 3 H2O + H(+) [RHEA:31507]
  L-glutamine + H2O = L-glutamate + NH4(+) [RHEA:15889]
  Evidence for the pathway: by sequence model
